# MET overexpression
KEGG variant 4233v2, Homo sapiens
Type: Gain of function
Gene: MET  hepatocyte growth factor receptor isoform b preproprotein

Variations:
overexpression

Networks:
ERK signaling (cancer) (nt06210)
PI3K signaling (cancer) (nt06214)
Hepatocellular carcinoma (nt06263)
MAPK signaling (nt06526)
PI3K signaling (nt06530)

Diseases:
Hepatocellular carcinoma (H00048)

Drugs that target it:
Telisotuzumab vedotin: D11344<US>

References:
Granito A et al. c-MET receptor tyrosine kinase as a molecular target in advanced hepatocellular carcinoma. J Hepatocell Carcinoma 2:29-38 (2015) PMID:27508192
Kondo S et al. Clinical impact of c-Met expression and its gene amplification in hepatocellular carcinoma. Int J Clin Oncol 18:207-13 (2013) PMID:22218908
